Organism: Homo sapiens
Category: Metabolic

## Summary
Tranylcypromine is a drug that is not metabolized by the human body as determined by current research and biotransformer analysis. Tranylcypromine passes through the liver and is then excreted from the body mainly through the kidney.

## Proteins
Solute carrier organic anion transporter family member 1B1 (SLCO1B1, Q9Y6L6)

## Compounds and other labels in the diagram
Liver; Tranylcypromine

## References
PMID 29126136, PMID 10358072, PMID 10601278, PMID 10644574

Pathway: Tranylcypromine Drug Metabolism (SMP0130703, PW132371)